Osthole Inhibits Expression of Genes Associated with Toll-like Receptor 2 Signaling Pathway in an Organotypic 3D Skin Model of Human Epidermis with Atopic Dermatitis
Osthole Inhibits Expression of Genes Associated with Toll-like Receptor 2 Signaling Pathway in an Organotypic 3D Skin Model of Human Epidermis with Atopic Dermatitis. Natalia Karolina Kordulewska, et al. Cells. 2022 Jan;11(1):88. PMC8750192, F3

Experimental setup. Created with BioRender.com.
